# BTLA signalling
Organism: Mus musculus
Source: CellChatDB v2

Ligand -> receptor pairs (+ joins subunits):
Btla -> Tnfrsf14 (secreted signaling; PMID 21941365)

Ligand-side genes: Btla (B- and T-lymphocyte attenuator)
Receptor genes: Tnfrsf14 (Tumor necrosis factor receptor superfamily member 14)